Causal activity model. Organism: Mus musculus.

1. activity of Spink7 [mutant phenotype: PMID 33722746]
   is causally upstream of or within step 2 (inflammatory response) [mutant phenotype: PMID 33722746]

2. inflammatory response
   occurs in: colon [PMID 33722746]

3. activity of Spink7 [mutant phenotype: PMID 33722746]
   is causally upstream of or within step 4 (negative regulation of cytokine production involved in inflammatory response) [mutant phenotype: PMID 33722746]

4. negative regulation of cytokine production involved in inflammatory response
   input: Cxcl1 [PMID 33722746]
   occurs in: colon [PMID 33722746]

5. activity of Spink7 [mutant phenotype: PMID 33722746]
   is causally upstream of or within step 6 (negative regulation of cytokine production involved in inflammatory response) [mutant phenotype: PMID 33722746]

6. negative regulation of cytokine production involved in inflammatory response
   input: Cxcl2 [PMID 33722746]
   occurs in: colon [PMID 33722746]

7. activity of Spink7 [mutant phenotype: PMID 33722746]
   is causally upstream of or within step 8 (negative regulation of cytokine production involved in inflammatory response) [mutant phenotype: PMID 33722746]

8. negative regulation of cytokine production involved in inflammatory response
   input: Ccl2 [PMID 33722746]
   occurs in: colon [PMID 33722746]

9. activity of Spink7 [mutant phenotype: PMID 33722746]
   is causally upstream of or within step 10 (negative regulation of cytokine production involved in inflammatory response) [mutant phenotype: PMID 33722746]

10. negative regulation of cytokine production involved in inflammatory response
   input: Ccl3 [PMID 33722746]
   occurs in: colon [PMID 33722746]

11. activity of Spink7 [mutant phenotype: PMID 33722746]
   is causally upstream of or within step 12 (negative regulation of cytokine production involved in inflammatory response) [mutant phenotype: PMID 33722746]

12. negative regulation of cytokine production involved in inflammatory response
   input: Ccl4 [PMID 33722746]
   occurs in: colon [PMID 33722746]

13. activity of Spink7 [mutant phenotype: PMID 33722746]
   is causally upstream of or within step 14 (negative regulation of cytokine production involved in inflammatory response) [mutant phenotype: PMID 33722746]

14. negative regulation of cytokine production involved in inflammatory response
   input: Il1b [PMID 33722746]
   occurs in: colon [PMID 33722746]

15. activity of Spink7 [mutant phenotype: PMID 33722746]
   is causally upstream of or within step 16 (negative regulation of cytokine production involved in inflammatory response) [mutant phenotype: PMID 33722746]

16. negative regulation of cytokine production involved in inflammatory response
   input: Il6 [PMID 33722746]
   occurs in: colon [PMID 33722746]

17. activity of Spink7 [mutant phenotype: PMID 33722746]
   is causally upstream of or within step 18 (negative regulation of cytokine production involved in inflammatory response) [mutant phenotype: PMID 33722746]

18. negative regulation of cytokine production involved in inflammatory response
   input: Ccl11 [PMID 33722746]
   occurs in: colon [PMID 33722746]

19. activity of Spink7 [mutant phenotype: PMID 33722746]
   is causally upstream of or within step 20 (negative regulation of cytokine production involved in inflammatory response) [mutant phenotype: PMID 33722746]

20. negative regulation of cytokine production involved in inflammatory response
   input: Ccl17 [PMID 33722746]
   occurs in: colon [PMID 33722746]

21. activity of Spink7 [mutant phenotype: PMID 33722746]
   is causally upstream of or within step 22 (negative regulation of cytokine production involved in inflammatory response) [mutant phenotype: PMID 33722746]

22. negative regulation of cytokine production involved in inflammatory response
   input: Cxcl5 [PMID 33722746]
   occurs in: colon [PMID 33722746]
Other statements:
- Spink7 (located in extracellular region) [direct assay: PMID 33722746]

Gene products: Ccl11, Ccl17, Ccl2, Ccl3, Ccl4, Cxcl1, Cxcl2, Cxcl5, Il1b, Il6, Spink7

Model: Spink7 (MGI:MGI:3644691)